Pathway: lipoprotein biosynthesis (signal peptide cleavage)
Organism: Tropheryma whipplei (strain Twist) (Whipple's bacillus)

Class: Protein modification

Member: Lipoprotein signal peptidase, gene lspA (TWT_512), UniProt Q83G22, EC 3.4.23.36
  Release of signal peptides from bacterial membrane prolipoproteins. Hydrolyzes -Xaa-Yaa-Zaa-|-(S,diacylglyceryl)Cys-, in which Xaa is hydrophobic (preferably Leu), and Yaa (Ala or Ser) and Zaa (Gly or Ala) have small, neutral side chains.
  Location: Cell membrane; Multi-pass membrane protein
  Evidence for the pathway: by sequence model
